Pathway figure: Progesterone Receptors in Breast Cancer
Paper: The Role of Progesterone Receptors in Breast Cancer. Zhuo Li, et al. Drug Des Devel Ther. 2022;16:305-314. PMC8801368, F1
Automatic matches of the figure's words to Homo sapiens gene names (unchecked): CXCL12, CXCR4, WNT4
Automatic matches of the figure's words to Mus musculus gene names (unchecked): Cxcl12, Cxcr4, Wnt4, pr

Caption: PR/RANKL signal in human breast. Progesterone can increase RANKL in PR positive luminal breast epithelial cells mainly through inducing the transcription or stabilization of RANKL mRNA. Then the paracrine of RANKL induce the proliferation neighboring PR negative luminal cells by activating NF-κB and cyclin D1 pathways. Activated RANKL is also involved in the process of myoepithelium to mammary stem cell and epithelial expansion. PR can mediate CXCL12-CXCR4 and Wnt Pathway within luminal and basal compartment.
